BEM1
Saccharomyces cerevisiae S288C, Gene Ontology annotations (SGD)

Regulator gene: S000000404, phosphatidylinositol-3-phosphate-binding protein BEM1

Activated targets (2):
- CLA4 (S000005242), serine/threonine protein kinase CLA4: target of protein kinase activator activity, direct assay, during or as part of establishment of cell polarity, PMID 28304276
- CDC24 (S000000039), Rho family guanine nucleotide exchange factor CDC24: target of guanyl nucleotide exchange factor activator activity, direct assay, during or as part of establishment of cell polarity, PMID 28304276
